Caption: Comparative overview of host- and fungus-derived metabolites involved in agarwood formation. This figure illustrates the metabolic interactions between the host tissues of Aquilaria and their associated endophytic fungi. (a) The host mainly produces sesquiterpenes, 2-(2-phenylethyl)chromones (PECs), and polysaccharides through the enzymatic activities of sesquiterpene synthase, lipoxygenase (LOX), and planer, which catalyse the transformation of starch and phenolic precursors into bioactive resin components. (b) The fungal metabolites include sterols, phthalate esters, aromatic compounds, alkanes, and fatty acids. Fungal enzymes such as keratinases, oxidases, and LOX degrade alkanes and fatty acids, generating reactive oxygen species (ROS) that activate host defence pathways and promote resin accumulation. Together, these interactions elucidate the coordinated biochemical processes underlying the induction and maturation of agarwood
Paper: Metabolites associated with endophytic fungi in agarwood: fungal compounds and host metabolites triggered by fungi. Tian-Jiao Ma, et al. Mycology. 2026 Feb 28;17(2). PMC13267045, F8
Pathway figure: Comparative overview of host- and fungus-derived metabolites involved in agarwood formation
